Organism: Pseudomonas aeruginosa PAO1
Location: Cytoplasmic
General function: biosynthetic process, phenazine biosynthetic process

Reactions:
chorismate + L-glutamine => 2-amino-4-deoxyisochorismate + L-glutamate

Gene Ontology:
Process: biosynthetic process; phenazine biosynthetic process

Protein: phenazine biosynthesis protein PhzE (phzE2, PA1903)